In Situ Synthesis of Metal-Containing ZSM-5 and Its Catalytic Performance in Aromatization of Methanol
In Situ Synthesis of Metal-Containing ZSM-5 and Its Catalytic Performance in Aromatization of Methanol. Yanjun Zhang, et al. ACS Omega. 2022 Jul 19;7(28):24241-24248. PMC9301955, F9

Brief reaction pathway to generate aromatics in the MTA reaction on Zn/ZSM-5.

Automatic matches of the figure's words to Homo sapiens gene names (unchecked): HT
